RNF126
Organism: Homo sapiens
Identifier: Q9BV68
Protein name: E3 ubiquitin-protein ligase RNF126

Regulation collected from pathway and interaction resources:
- MAP3K3 (Mitogen-activated protein kinase kinase kinase 3) acts on RNF126 [PhosphoPoint, SPIKE; PMID 14743216, 17145710]
- BIRC6+RPS27A complex activates RNF126 [SIGNOR; PMID 34199813]
- BIRC6+UBA52 complex activates RNF126 [SIGNOR; PMID 34199813]
- BIRC6+UBB complex activates RNF126 [SIGNOR; PMID 34199813]
- BIRC6+UBC complex activates RNF126 [SIGNOR; PMID 34199813]
- RPS27A+UBE2A complex activates RNF126 [SIGNOR; PMID 34199813]
- RPS27A+UBE2B complex activates RNF126 [SIGNOR; PMID 34199813]
- RPS27A+UBE2C complex activates RNF126 [SIGNOR; PMID 34199813]
- RPS27A+UBE2D1 complex activates RNF126 [SIGNOR; PMID 34199813]
- RPS27A+UBE2D2 complex activates RNF126 [SIGNOR; PMID 34199813]
- RPS27A+UBE2D3 complex activates RNF126 [SIGNOR; PMID 34199813]
- RPS27A+UBE2D4 complex activates RNF126 [SIGNOR; PMID 34199813]
- RPS27A+UBE2E1 complex activates RNF126 [SIGNOR; PMID 34199813]
- RPS27A+UBE2E2 complex activates RNF126 [SIGNOR; PMID 34199813]
- RPS27A+UBE2E3 complex activates RNF126 [SIGNOR; PMID 34199813]
- RPS27A+UBE2G1 complex activates RNF126 [SIGNOR; PMID 34199813]
- RPS27A+UBE2G2 complex activates RNF126 [SIGNOR; PMID 34199813]
- RPS27A+UBE2H complex activates RNF126 [SIGNOR; PMID 34199813]
- RPS27A+UBE2I complex activates RNF126 [SIGNOR; PMID 34199813]
- RPS27A+UBE2J1 complex activates RNF126 [SIGNOR; PMID 34199813]
- RPS27A+UBE2J2 complex activates RNF126 [SIGNOR; PMID 34199813]
- RPS27A+UBE2K complex activates RNF126 [SIGNOR; PMID 34199813]
- RPS27A+UBE2L3 complex activates RNF126 [SIGNOR; PMID 34199813]
- RPS27A+UBE2L5 complex activates RNF126 [SIGNOR; PMID 34199813]
- RPS27A+UBE2L6 complex activates RNF126 [SIGNOR; PMID 34199813]
- RPS27A+UBE2M complex activates RNF126 [SIGNOR; PMID 34199813]
- RPS27A+UBE2N complex activates RNF126 [SIGNOR; PMID 34199813]
- RPS27A+UBE2NL complex activates RNF126 [SIGNOR; PMID 34199813]
- RPS27A+UBE2Q1 complex activates RNF126 [SIGNOR; PMID 34199813]
- RPS27A+UBE2Q2 complex activates RNF126 [SIGNOR; PMID 34199813]
- RPS27A+UBE2R2 complex activates RNF126 [SIGNOR; PMID 34199813]
- RPS27A+UBE2S complex activates RNF126 [SIGNOR; PMID 34199813]
- RPS27A+UBE2T complex activates RNF126 [SIGNOR; PMID 34199813]
- RPS27A+UBE2U complex activates RNF126 [SIGNOR; PMID 34199813]
- RPS27A+UBE2V1 complex activates RNF126 [SIGNOR; PMID 34199813]
- RPS27A+UBE2V2 complex activates RNF126 [SIGNOR; PMID 34199813]
- RPS27A+UBE2W complex activates RNF126 [SIGNOR; PMID 34199813]
- RPS27A+UBE2Z complex activates RNF126 [SIGNOR; PMID 34199813]
- UBA52+UBE2A complex activates RNF126 [SIGNOR; PMID 34199813]
- UBA52+UBE2B complex activates RNF126 [SIGNOR; PMID 34199813]
- UBA52+UBE2C complex activates RNF126 [SIGNOR; PMID 34199813]
- UBA52+UBE2D1 complex activates RNF126 [SIGNOR; PMID 34199813]
- UBA52+UBE2D2 complex activates RNF126 [SIGNOR; PMID 34199813]
- UBA52+UBE2D3 complex activates RNF126 [SIGNOR; PMID 34199813]
- UBA52+UBE2D4 complex activates RNF126 [SIGNOR; PMID 34199813]
- UBA52+UBE2E1 complex activates RNF126 [SIGNOR; PMID 34199813]
- UBA52+UBE2E2 complex activates RNF126 [SIGNOR; PMID 34199813]
- UBA52+UBE2E3 complex activates RNF126 [SIGNOR; PMID 34199813]
- UBA52+UBE2G1 complex activates RNF126 [SIGNOR; PMID 34199813]
- UBA52+UBE2G2 complex activates RNF126 [SIGNOR; PMID 34199813]
- UBA52+UBE2H complex activates RNF126 [SIGNOR; PMID 34199813]
- UBA52+UBE2I complex activates RNF126 [SIGNOR; PMID 34199813]
- UBA52+UBE2J1 complex activates RNF126 [SIGNOR; PMID 34199813]
- UBA52+UBE2J2 complex activates RNF126 [SIGNOR; PMID 34199813]
- UBA52+UBE2K complex activates RNF126 [SIGNOR; PMID 34199813]
- UBA52+UBE2L3 complex activates RNF126 [SIGNOR; PMID 34199813]
- UBA52+UBE2L5 complex activates RNF126 [SIGNOR; PMID 34199813]
- UBA52+UBE2L6 complex activates RNF126 [SIGNOR; PMID 34199813]
- UBA52+UBE2M complex activates RNF126 [SIGNOR; PMID 34199813]
- UBA52+UBE2N complex activates RNF126 [SIGNOR; PMID 34199813]
- UBA52+UBE2NL complex activates RNF126 [SIGNOR; PMID 34199813]
- UBA52+UBE2Q1 complex activates RNF126 [SIGNOR; PMID 34199813]
- UBA52+UBE2Q2 complex activates RNF126 [SIGNOR; PMID 34199813]
- UBA52+UBE2R2 complex activates RNF126 [SIGNOR; PMID 34199813]
- UBA52+UBE2S complex activates RNF126 [SIGNOR; PMID 34199813]
- UBA52+UBE2T complex activates RNF126 [SIGNOR; PMID 34199813]
- UBA52+UBE2U complex activates RNF126 [SIGNOR; PMID 34199813]
- UBA52+UBE2V1 complex activates RNF126 [SIGNOR; PMID 34199813]
- UBA52+UBE2V2 complex activates RNF126 [SIGNOR; PMID 34199813]
- UBA52+UBE2W complex activates RNF126 [SIGNOR; PMID 34199813]
- UBA52+UBE2Z complex activates RNF126 [SIGNOR; PMID 34199813]
- UBB+UBE2A complex activates RNF126 [SIGNOR; PMID 34199813]
- UBB+UBE2B complex activates RNF126 [SIGNOR; PMID 34199813]
- UBB+UBE2C complex activates RNF126 [SIGNOR; PMID 34199813]
- UBB+UBE2D1 complex activates RNF126 [SIGNOR; PMID 34199813]
- UBB+UBE2D2 complex activates RNF126 [SIGNOR; PMID 34199813]
- UBB+UBE2D3 complex activates RNF126 [SIGNOR; PMID 34199813]
- UBB+UBE2D4 complex activates RNF126 [SIGNOR; PMID 34199813]
- UBB+UBE2E1 complex activates RNF126 [SIGNOR; PMID 34199813]
- UBB+UBE2E2 complex activates RNF126 [SIGNOR; PMID 34199813]
- UBB+UBE2E3 complex activates RNF126 [SIGNOR; PMID 34199813]
- UBB+UBE2G1 complex activates RNF126 [SIGNOR; PMID 34199813]
- UBB+UBE2G2 complex activates RNF126 [SIGNOR; PMID 34199813]
- UBB+UBE2H complex activates RNF126 [SIGNOR; PMID 34199813]
- UBB+UBE2I complex activates RNF126 [SIGNOR; PMID 34199813]
- UBB+UBE2J1 complex activates RNF126 [SIGNOR; PMID 34199813]
- UBB+UBE2J2 complex activates RNF126 [SIGNOR; PMID 34199813]
- UBB+UBE2K complex activates RNF126 [SIGNOR; PMID 34199813]
- UBB+UBE2L3 complex activates RNF126 [SIGNOR; PMID 34199813]
- UBB+UBE2L5 complex activates RNF126 [SIGNOR; PMID 34199813]
- UBB+UBE2L6 complex activates RNF126 [SIGNOR; PMID 34199813]
- UBB+UBE2M complex activates RNF126 [SIGNOR; PMID 34199813]
- UBB+UBE2N complex activates RNF126 [SIGNOR; PMID 34199813]
- UBB+UBE2NL complex activates RNF126 [SIGNOR; PMID 34199813]
- UBB+UBE2Q1 complex activates RNF126 [SIGNOR; PMID 34199813]
- UBB+UBE2Q2 complex activates RNF126 [SIGNOR; PMID 34199813]
- UBB+UBE2R2 complex activates RNF126 [SIGNOR; PMID 34199813]
- UBB+UBE2S complex activates RNF126 [SIGNOR; PMID 34199813]
- UBB+UBE2T complex activates RNF126 [SIGNOR; PMID 34199813]
- UBB+UBE2U complex activates RNF126 [SIGNOR; PMID 34199813]
- UBB+UBE2V1 complex activates RNF126 [SIGNOR; PMID 34199813]
- UBB+UBE2V2 complex activates RNF126 [SIGNOR; PMID 34199813]
- UBB+UBE2W complex activates RNF126 [SIGNOR; PMID 34199813]
- UBB+UBE2Z complex activates RNF126 [SIGNOR; PMID 34199813]
- UBC+UBE2A complex activates RNF126 [SIGNOR; PMID 34199813]
- UBC+UBE2B complex activates RNF126 [SIGNOR; PMID 34199813]
- UBC+UBE2C complex activates RNF126 [SIGNOR; PMID 34199813]
- UBC+UBE2D1 complex activates RNF126 [SIGNOR; PMID 34199813]
- UBC+UBE2D2 complex activates RNF126 [SIGNOR; PMID 34199813]
- UBC+UBE2D3 complex activates RNF126 [SIGNOR; PMID 34199813]
- UBC+UBE2D4 complex activates RNF126 [SIGNOR; PMID 34199813]
- UBC+UBE2E1 complex activates RNF126 [SIGNOR; PMID 34199813]
- UBC+UBE2E2 complex activates RNF126 [SIGNOR; PMID 34199813]
- UBC+UBE2E3 complex activates RNF126 [SIGNOR; PMID 34199813]
- UBC+UBE2G1 complex activates RNF126 [SIGNOR; PMID 34199813]
- UBC+UBE2G2 complex activates RNF126 [SIGNOR; PMID 34199813]
- UBC+UBE2H complex activates RNF126 [SIGNOR; PMID 34199813]
- UBC+UBE2I complex activates RNF126 [SIGNOR; PMID 34199813]
- UBC+UBE2J1 complex activates RNF126 [SIGNOR; PMID 34199813]
- UBC+UBE2J2 complex activates RNF126 [SIGNOR; PMID 34199813]
- UBC+UBE2K complex activates RNF126 [SIGNOR; PMID 34199813]
- UBC+UBE2L3 complex activates RNF126 [SIGNOR; PMID 34199813]
- UBC+UBE2L5 complex activates RNF126 [SIGNOR; PMID 34199813]
- UBC+UBE2L6 complex activates RNF126 [SIGNOR; PMID 34199813]
- UBC+UBE2M complex activates RNF126 [SIGNOR; PMID 34199813]
- UBC+UBE2N complex activates RNF126 [SIGNOR; PMID 34199813]
- UBC+UBE2NL complex activates RNF126 [SIGNOR; PMID 34199813]
- UBC+UBE2Q1 complex activates RNF126 [SIGNOR; PMID 34199813]
- UBC+UBE2Q2 complex activates RNF126 [SIGNOR; PMID 34199813]
- UBC+UBE2R2 complex activates RNF126 [SIGNOR; PMID 34199813]
- UBC+UBE2S complex activates RNF126 [SIGNOR; PMID 34199813]
- UBC+UBE2T complex activates RNF126 [SIGNOR; PMID 34199813]
- UBC+UBE2U complex activates RNF126 [SIGNOR; PMID 34199813]
- UBC+UBE2V1 complex activates RNF126 [SIGNOR; PMID 34199813]
- UBC+UBE2V2 complex activates RNF126 [SIGNOR; PMID 34199813]
- UBC+UBE2W complex activates RNF126 [SIGNOR; PMID 34199813]
- UBC+UBE2Z complex activates RNF126 [SIGNOR; PMID 34199813]
- Binding partners, no direction known: BAG6 [HINT, HPRD, IntAct, Lit-BM-17, SPIKE; PMID 26496610, 27193484, 33961781, 35271311, 14667819, 25416956, 31515488, 32814053, 24981174, 26186194, 26508657, 16713569]; PSMF1 [HPRD, SPIKE; PMID 16189514, 16713569]; UBE2D1 [HINT, HPRD, HuRI, IntAct, SPIKE; PMID 34643674, 16189514, 19549727, 25416956, 31515488]; UBE2D2 [HINT, HuRI, Lit-BM-17; PMID 22992278, 23277564, 23418353, 29643511, 32645369, 33607208, 35542047, 19549727]; UBE2D3 [HINT, HPRD, HuRI, IntAct, Lit-BM-17, SPIKE; PMID 23277564, 16189514, 19549727, 31515488]; UBE2D4 [HPRD, HuRI, IntAct, SPIKE; PMID 16189514, 19549727]

Intercellular roles and location: intracellular